Text mining of the figure suggests these Homo sapiens genes: TNF, FOXG1, FOXH1, FOXM1, FOXQ1, FOXS1, FOXA1, FOXA2, FOXA3, FOXB1, FOXB2, FOXC1, FOXC2, FOXD1, FOXD2, FOXD3, FOXD4, FOXE1, FOXE3, FOXF1, FOXF2, FOXI1, FOXI2, FOXI3, FOXJ1, FOXJ2, FOXJ3, FOXK1, FOXK2, FOXL1, FOXL2, FOXN1, FOXN2, FOXN3, FOXN4, FOXO1, FOXO3, FOXO4, FOXO6, FOXP1, FOXP2, FOXP3, FOXP4, FOXR1, FOXR2, FOXD4L1, FOXD4L3, FOXD4L4, FOXD4L5, FOXD4L6, NBL1, NOS3, ENO4, ARG2, CCL2

Caption: Mechanistic illustration of endothelial dysfunction in rheumatoid arthritis. Inflammatory cytokines, particularly TNF-α released from inflamed joints, promote oxidative stress and increase oxidized LDL (oxLDL). This activates the LOX1–NFκB–Arg2 signaling pathway, leading to ARG2 upregulation and eNOS uncoupling, resulting in decreased nitric oxide (NO) bioavailability. The reduction in NO impairs endothelial function, as indicated by increased soluble VCAM- 1, MCP- 1, ADMA, and intima-media thickness (IMT). These changes collectively contribute to reduced vasodilation, vascular stiffness, plaque formation, and a heightened cardiovascular disease risk in RA patients
Paper: Exploring endothelial dysfunction in major rheumatic diseases: current trends and future directions. Arshiya S. Anwar Husaini, et al. J Mol Med (Berl). 2025 Apr 14;103(6). PMC12141126, F1
Pathway figure: Mechanistic illustration of endothelial dysfunction in rheumatoid arthritis
